Ligand: LeukotrieneE4 (made or released through DPEP2)
Organism: Homo sapiens

Receptors in cell-cell communication lists:
- CYSLTR1 (Cysteinyl leukotriene receptor 1): listed by CellPhoneDB v5; Signaling by Lipoxin/Leukotriene; ligand-receptor
- CYSLTR2 (Cysteinyl leukotriene receptor 2): listed by CellPhoneDB v5; Signaling by Lipoxin/Leukotriene; ligand-receptor